TFG (Homo sapiens): relations recorded in PhosphoSitePlus

TFG has its phosphorylation controlled by SRC [PMID 18698806].
TFG has its state changed by SRC [PMID 1374684, 1381348, 2466336, 2833705, 7543144, 7624799 and 119 more].